A KEGG ortholog group

This ortholog is MFS transporter, DHA1 family, putrescine transporter.
KEGG ortholog K28028
Symbol: TPO4

Genes in model organisms
  Saccharomyces cerevisiae (budding yeast): TPO4
